Organism: Mus musculus

Ligands in cell-cell communication lists:
- Ifna11 (Interferon alpha-11): listed by CellChatDB v2, LIANA mouse consensus; IFN-I signalling; secreted signaling; KEGG: mmu04060
- Ifnb1 (Interferon beta): listed by CellChatDB v2, LIANA mouse consensus; IFN-I signalling; secreted signaling; KEGG: mmu04060
- Ifne (Interferon epsilon): listed by CellChatDB v2, LIANA mouse consensus; IFN-I signalling; secreted signaling; KEGG: mmu04060
- Ifnk (Interferon kappa): listed by CellChatDB v2, LIANA mouse consensus; IFN-I signalling; secreted signaling; KEGG: mmu04060
- Ifna1 (Interferon alpha-1): listed by CellChatDB v2; IFN-I signalling; secreted signaling; KEGG: mmu04060
- Ifna12 (Interferon alpha-12): listed by CellChatDB v2; IFN-I signalling; secreted signaling; KEGG: mmu04060
- Ifna13 (Interferon alpha-13): listed by CellChatDB v2; IFN-I signalling; secreted signaling; KEGG: mmu04060
- Ifna14: listed by CellChatDB v2; IFN-I signalling; secreted signaling; KEGG: mmu04060
- Ifna15: listed by CellChatDB v2; IFN-I signalling; secreted signaling; KEGG: mmu04060
- Ifna2 (Interferon alpha-2): listed by CellChatDB v2; IFN-I signalling; secreted signaling; KEGG: mmu04060
- Ifna4 (Interferon alpha-4): listed by CellChatDB v2; IFN-I signalling; secreted signaling; KEGG: mmu04060
- Ifna5 (Interferon alpha-5): listed by CellChatDB v2; IFN-I signalling; secreted signaling; KEGG: mmu04060
- Ifna6 (Interferon alpha-6): listed by CellChatDB v2; IFN-I signalling; secreted signaling; KEGG: mmu04060
- Ifna7 (Interferon alpha-7): listed by CellChatDB v2; IFN-I signalling; secreted signaling; KEGG: mmu04060
- Ifna9 (Interferon alpha-9): listed by CellChatDB v2; IFN-I signalling; secreted signaling; KEGG: mmu04060
- Ifnab: listed by CellChatDB v2; IFN-I signalling; secreted signaling; KEGG: mmu04060

Receptor: Ifnar1+Ifnar2